INSIG1 (insulin induced gene 1)
Signalling relations curated in SPIKE. Organism: Homo sapiens.

Member of: Insigs (family)
Downstream: INSIG1 inhibits (-) SERBP1 by physical interaction [Yuan 2009, PMID 18786561]
Interacts with: HMGCR (IP) [PMID 16189514]